MIBiG BGC0001555: colicin V

Organism: Escherichia coli chi7122 (NCBI taxon 475609)
Biosynthetic class: ribosomal, RiPP
Locus: NC_011980.1, positions 15749-19808
Annotation: completeness unknown, quality questionable.

Compounds
colicin V: bioactivity: antibacterial at 0.1 nanomolar

Genes, in cluster order
MM1_RS00055 (WP_000489609.1; 424 aa, + strand): HlyD family secretion protein. predicted role: transport
MM1_RS00060 (WP_000184924.1; 698 aa, + strand): microcin H47 export transporter peptidase/ATP-binding subunit MchF. predicted role: transport; domains Peptidase_C39
cvaC (MM1_RS00065, WP_001259758.1; 103 aa, - strand): colicin V
cvi (MM1_RS00070, WP_001323890.1; 78 aa, - strand): colicin V immunity protein

References: PMID 28810737, doi:10.1021/acsinfecdis.7b00081